Organism: Wolinella succinogenes (strain ATCC 29543 / DSM 1740 / CCUG 13145 / JCM 31913 / LMG 7466 / NCTC 11488 / FDC 602W) (Vibrio succinogenes)

Sub-pathway: CMP-3-deoxy-D-manno-octulosonate from 3-deoxy-D-manno-octulosonate and CTP
Step 1 of 1: 3-deoxy-manno-octulosonate cytidylyltransferase, gene kdsB (WS1917), UniProt Q7M829, EC 2.7.7.38
  3-deoxy-alpha-D-manno-oct-2-ulosonate + CTP = CMP-3-deoxy-beta-D-manno-octulosonate + diphosphate [RHEA:23448]
  Location: Cytoplasm
  Evidence for the pathway: by sequence model

Pathway: CMP-3-deoxy-D-manno-octulosonate biosynthesis (nucleotide-sugar biosynthesis) in Wolinella succinogenes (strain ATCC 29543 / DSM 1740 / CCUG 13145 / JCM 31913 / LMG 7466 / NCTC 11488 / FDC 602W) (Vibrio succinogenes).
